Phosphatidylcholine Biosynthesis PC(11M3/9M5) (SMP0030294, PW031176)

Organism: Homo sapiens
Category: Metabolite Pathway / Metabolic

Summary
Phosphatidylcholines (PC) are a class of phospholipids that incorporate a phosphocholine headgroup into a diacylglycerol backbone. They are the most abundant phospholipid in eukaryotic cell membranes and has both structural and signalling roles. In eukaryotes, there exist two phosphatidylcholine biosynthesis pathways: the Kennedy pathway and the methylation pathway. The Kennedy pathway begins with the direct phosphorylation of free choline into phosphocholine followed by conversion into CDP-choline and subsequently phosphatidylcholine. It is the major synthesis route in animals. The methylation pathway involves the 3 successive methylations of phosphatidylethanolamine to form phosphatidylcholine. The first reaction of the Kennedy pathway involves the cytosol-localized enzyme choline/ethanolamine kinase catalyzing the conversion of choline into phosphocholine. Second, choline-phosphate cytidylyltransferase, localized to the endoplasmic reticulum membrane, catalyzes the conversion of phosphocholine to CDP-choline. Last, choline/ethanolaminephosphotransferase catalyzes phosphatidylcholine biosynthesis from CDP-choline. It requires either magnesium or manganese ions as cofactors. A parallel Kennedy pathway forms phosphatidylethanolamine from ethanolamine - the only difference being a different enzyme, ethanolamine-phosphate cytidylyltransferase, catalyzing the second step. Phosphatidylethanolamine is also synthesized from phosphatidylserine in the mitochondrial membrane by phosphatidylserine decarboxylase. Phosphatidylethanolamine funnels into the methylation pathway in which phosphatidylethanolamine N-methyltransferase (PEMT) then catalyzes three sequential N-methylation steps to convert phosphatidylethanolamine to phosphatidylcholine. PEMT uses S-adenosyl-L-methionine as a methyl donor.

Proteins
Phosphatidylethanolamine N-methyltransferase (PEMT, Q9UBM1); Phosphatidylserine decarboxylase proenzyme (PISD, Q9UG56); Ethanolamine-phosphate cytidylyltransferase (PCYT2, Q99447); Choline/ethanolaminephosphotransferase 1 (CEPT1, Q9Y6K0); Choline kinase alpha (CHKA, P35790); Choline-phosphate cytidylyltransferase A (PCYT1A, P49585)

Metabolites
Adenosine diphosphate; Adenosine triphosphate; CDP-Choline; CDP-Ethanolamine; Carbon dioxide; Choline; Cytidine monophosphate; Cytidine triphosphate; DG(11M3/9M5/0:0); Ethanolamine; Hydrogen Ion; O-Phosphoethanolamine; PC(11M3/9M5); PE(11M3/9M5); PE-NMe(11M3/9M5); PE-NMe2(11M3/9M5); PS(11M3/9M5); Phosphorylcholine; Pyrophosphate; S-Adenosylhomocysteine; S-Adenosylmethionine

Reactions and transport
1. PS(11M3/9M5) => Carbon dioxide + PE(11M3/9M5); catalyst: Phosphatidylserine decarboxylase proenzyme (PISD)
2. PE(11M3/9M5) + S-Adenosylmethionine => S-Adenosylhomocysteine + PE-NMe(11M3/9M5); catalyst: Phosphatidylethanolamine N-methyltransferase (PEMT)
3. S-Adenosylmethionine + PE-NMe(11M3/9M5) => S-Adenosylhomocysteine + PE-NMe2(11M3/9M5); catalyst: Phosphatidylethanolamine N-methyltransferase (PEMT); EC 2.1.1.71
4. PE-NMe2(11M3/9M5) + S-Adenosylmethionine => S-Adenosylhomocysteine + PC(11M3/9M5); catalyst: Phosphatidylethanolamine N-methyltransferase (PEMT); EC 2.1.1.71
5. Ethanolamine + Adenosine triphosphate => Adenosine diphosphate + Hydrogen Ion + O-Phosphoethanolamine; catalyst: Choline kinase alpha (CHKA); EC 2.7.1.82
6. Cytidine triphosphate + O-Phosphoethanolamine => CDP-Ethanolamine + Pyrophosphate; catalyst: Ethanolamine-phosphate cytidylyltransferase (PCYT2); EC 2.7.7.14
7. CDP-Ethanolamine + DG(11M3/9M5/0:0) => Cytidine monophosphate + PE(11M3/9M5); catalyst: Choline/ethanolaminephosphotransferase 1 (CEPT1)
8. Choline + Adenosine triphosphate => Adenosine diphosphate + Phosphorylcholine; catalyst: Choline kinase alpha (CHKA)
9. Cytidine triphosphate + Phosphorylcholine => CDP-Choline + Pyrophosphate; catalyst: Choline-phosphate cytidylyltransferase A (PCYT1A); EC 2.7.7.15
10. DG(11M3/9M5/0:0) + CDP-Choline => Cytidine monophosphate + Hydrogen Ion + PC(11M3/9M5); catalyst: Choline/ethanolaminephosphotransferase 1 (CEPT1)

References
PMID 19915674, PMID 22791820, PMID 10893425, PMID 24387990, PMID 24387991, PMID 7918629, PMID 9083101, PMID 14702039